Curated chemical-gene interactions, Comparative Toxicogenomics Database
Organism: Macaca fascicularis

The compound results in decreased activity of protein:
- BACE1 (PMID 23584887)

Interactions in context:
- [the compound results in decreased activity of BACE1 protein] which affects the metabolism of APP protein (PMID 23584887)

Compound: 2-amino-1,3',3'-trimethyl-7'-(pyrimidin-5-yl)-3',4'-dihydro-2'H-spiro(imidazole-4,1'-naphthalen)-5(1H)-one (MeSH C584427)
